Possible Homo sapiens genes, matched automatically to the figure's text: PAH, SRC, AHR, CDH1
Possible Mus musculus genes, matched automatically to the figure's text: Pah, Src, Ahr, Cdh1

Caption: Overview of the molecular networks by which different compounds in cigarette smoke regulate EMT. Reactive oxygen species (ROS) found in cigarette smoke can activate SRC resulting in cytoskeletal modification. Nicotine can induce EMT through nAChRs-dependent and nAChRs-independent pathways. In the nAChRs-dependent pathway, the activation of nAChRs results in the recruitment of β-arrestin1 on to the promoters and promotes the expression of mesenchymal markers. Additionally, the activation of nAChRs also induces the expression of periostin, the overexpression of which has been reported to cause EMT. In the nAChRs-independent pathway, nicotine can induce EMT through upregulating miR-21 in a manner dependent on TGF-β signaling. Nicotine-derived nitrosamine ketone (NNK) has been found to upregulate the expression of the mesenchymal marker fibronectin through cyclooxygenase-2 (COX-2), which is mediated by the activation of a7-nAChR. Polycyclic aromatic hydrocarbons (PAH) can mediate EMT through the activation of aryl hydrocarbon receptor (aryl hydrocarbon receptor), which triggers a marked cytoskeleton remodeling associated with the activation of the JUN N-terminal kinase (JNK) pathway. Increased nuclear accumulation of AhR in response to PAH also leads to transcriptional activation of SLUG.
Paper: Effect of Cigarette Smoking on Epithelial to Mesenchymal Transition (EMT) in Lung Cancer. Trung Vu, et al. J Clin Med. 2016 Apr;5(4):44. PMC4850467, F1
Pathway figure: Different compounds in cigarette smoke regulate EMT
